uridylate cyclase
KEGG ortholog K27603
Symbol: pycC
EC: 4.6.1.26

## Reactions catalysed
* UTP <=> 3',5'-Cyclic UMP + Diphosphate (R12998)

## Pathways
* Pyrimidine metabolism (map00240)

## Functional classification
* Enzymes > 4. Lyases > 4.6  Phosphorus-oxygen lyases > 4.6.1  Phosphorus-oxygen lyases (only sub-subclass identified to date) > 4.6.1.26  uridylate cyclase

## Cross-references
* COG: COG2114

## References
* Tal N et al. Cyclic CMP and cyclic UMP mediate bacterial immunity against phages. Cell 184:5728-5739.e16 (2021) doi:10.1016/j.cell.2021.09.031
